Pathway: glycogen biosynthesis
Organism: Sus scrofa (Pig)

Class: Glycan biosynthesis

Member: UTP--glucose-1-phosphate uridylyltransferase, gene UGP2, UniProt P79303, EC 2.7.7.9
  alpha-D-glucose 1-phosphate + UTP + H(+) => UDP-alpha-D-glucose + diphosphate [RHEA:19889]
  Location: Cytoplasm
  Evidence for the pathway: by similarity
